beta-Zeacarotene (cpd03219) in ModelSEED biochemistry

formula C40H58, charge 0, mass 538.0; SMILES CC(C)=CCC/C(C)=C/CC/C(C)=C/C=C/C(C)=C/C=C/C=C(C)/C=C/C=C(C)/C=C/C1=C(C)CCCC1(C)C; InChIKey MICBIPJWKDDGNL-FILYMEKXSA-N

Synonyms: 7',8'-dihydro-beta,psi-carotene; 7',8'-dihydro-gamma-carotene

KEGG C05434; MetaCyc CPD-7419; ChEBI 27533

Formed in:
- H+ + Neurosporene + A <=> beta-Zeacarotene + AH2 (rxn06793, EC 1.14.-.-)
- Neurosporene => beta-Zeacarotene (rxn11625, EC 5.5.1.-, 5.5.1.19)
Consumed in:
- beta-Zeacarotene + A <=> gamma-Carotene + AH2 + H2 (rxn06794, EC 1.14.99.30)
- beta-Zeacarotene => 7,8-Dihydro-beta-carotene (rxn07646, EC 5.5.1.19)
- O2 + beta-Zeacarotene + AH2 <=> 2 H2O + gamma-Carotene + A (rxn11626)
- O2 + beta-Zeacarotene + Donor-H2 <=> H2O + Acceptor + 7',8'-dihydro-beta,psi-carotene-3-ol (rxn24577, EC 1.14.13.129, 1.14.99.-)
- beta-Zeacarotene + ETR-Quinones <=> gamma-Carotene + ETR-Quinols (rxn43629, EC 1.3.5.6)
- O2 + 2 H+ + beta-Zeacarotene + 2 Reduced-ferredoxins <=> H2O + 7',8'-dihydro-beta,psi-carotene-3-ol + 2 Oxidized-ferredoxins (rxn59890)